PGM3 (Homo sapiens): relations recorded in Recon X
The pairs below are inferred automatically from reactions and complexes. Any citations are for those, not for the pair itself.

PGM3 catalyses a step that follows the step catalysed by GNPNAT1 [PMID 11004509, 12174217, 18675810]; NAGK [PMID 10824116, 11004509].
PGM3 catalyses a step that precedes the step catalysed by AMDHD2 [PMID 11004509]; UAP1 [PMID 8025165, 9603950, 11004509, 11707391, 12174217]; UAP1L1 [PMID 9603950, 11004509].
PGM3 controls consumption of 2-acetamido-2-deoxy-D-glucopyranose 1-phosphate [PMID 11004509]; N-acetyl-D-glucosamine 6-phosphate(2-) [PMID 11004509, 12174217].
PGM3 controls production of 2-acetamido-2-deoxy-D-glucopyranose 1-phosphate [PMID 11004509]; N-acetyl-D-glucosamine 6-phosphate(2-) [PMID 11004509].